Host-catalyzed HIV-1 assembly pathway was developed into a screen for small molecule inhibitors
Addressing Antiretroviral Drug Resistance with Host-Targeting Drugs—First Steps towards Developing a Host-Targeting HIV-1 Assembly Inhibitor. Jaisri R. Lingappa, et al. Viruses. 2021 Mar;13(3):451. PMC8001593, F3

The host-catalyzed HIV-1 assembly pathway was developed into a screen for small molecule inhibitors. (A) Schematic showing the host-catalyzed HIV-1 assembly pathway, starting with Gag synthesis and formation of the early ~10S assembly intermediate. The ~80S assembly intermediate is formed when ~10S Gag co-opts a host RNP complex containing ABCE1 and DDX6, two host enzymes that have been shown to facilitate assembly. The co-opted host RNP complex is distinct from but related to P-bodies and stress granules, which are larger host RNP complexes. The ~80S assembly intermediate targets to the plasma membrane where Gag multimerization continues, resulting in sequential formation of the ~150S and ~500S assembly intermediates and the fully assembled ~750S immature capsid. Upon completion of assembly, the host RNP complex is released. Relevant references are in the text. (B) A cell-free protein synthesis and assembly plate screen that recapitulates the host-catalyzed HIV-1 assembly pathway was developed and utilized to identify small molecule inhibitors of the pathway []. In this screen, a capture antibody directed against Gag binds Gag monomers, oligomers, and multimers generated in a cell-free assembly reaction. The same anti-Gag antibody is used as a detection antibody that binds to captured oligomers and multimers, but not monomers whose binding site is occupied. The signal produced by the detection antibody is proportional to the amount of anti-Gag binding with a larger fluorescent signal indicating more extensive multimerization. The upper diagram shows the large signal that is produced when the HIV-1 cell-free assembly reaction is carried out in the presence of DMSO, which does not inhibit Gag assembly. The lower diagram shows inhibition of that signal when an inhibitor of Gag assembly is added at the start of the cell-free reaction. Legend in the middle applies to panels (A) and (B).

Text mining of the figure suggests these Homo sapiens genes: DDX6, G3BP1, XRN1
